Slc27a4, solute carrier family 27 (fatty acid transporter), member 4 (Rattus norvegicus)

Lipid-related gene in the LIPID MAPS Proteome Database (LMP013341). Gene ID 311839. UniProt G3V7V3.

Synonyms: Fatp4;
Alternate names: long-chain fatty acid transport protein 4; fatty acid transport protein 4;
Map Location: 3p12
KEGG pathways: Fat digestion and absorption; PPAR signaling pathway
Reactome pathways: SLC-mediated transmembrane transport; Transmembrane transport of small molecules; Transport of fatty acids; Transport of vitamins, nucleosides, and related molecules
GO function: long-chain fatty acid-CoA ligase activity (IEA); very long-chain fatty acid-CoA ligase activity (IEA)
GO process: long-chain fatty acid import (IEA); medium-chain fatty acid transport (IEA); response to nutrient (IEP); skin development (IEA); very long-chain fatty acid catabolic process (IEA)
GO component: brush border membrane (IEA); endoplasmic reticulum membrane (IEA); microvillus (IEA)
Domains: AMP-binding enzyme C-terminal domain; AMP-binding, conserved site; AMP-dependent synthetase/ligase; Lipocalin family conserved site